Comparative analysis of seed transcriptomes of ambient ozone-fumigated 2 different rice cultivars
Comparative analysis of seed transcriptomes of ambient ozone-fumigated 2 different rice cultivars. Kyoungwon Cho, et al. Plant Signal Behav. 2013 Nov;8(11):e26300. PMC4091349, F4B

Figure 4B. Overviews of metabolism pathways of ambient O3-responsive genes in seeds of an O3-totlerant cultivar, Koshihikari (A) and a sensitive cultivar, Takanari (B). Significant fold changes in non-redundant 615 genes were transformed to Log2 (fold) and mapped on various metabolic pathways using the MapMan tool. Small red, blue and dark gray squares within each metabolism pathway (large light gray boxes) indicate upregulation, downregulation and no detection of mapped genes in a given cultivar, respectively. Of the displayed pathways, major biochemical process such as starch-sucrose metabolism, glycolysis, the TCA cycle, and GABA shunt are indicated by arrows and the corresponding metabolites are indicated as circles. Solid red, blue, and black arrows indicate upregulation, downregulation, and no detection of relevant genes for each metabolic reaction in a given cultivar, respectively. Dotted arrows mean that genes related to the mapped reactions is not detected in both cultivars. Abbreviations: G-6-P: glucose-6-phosphate, F-6-P: fructose-6-phosphate, Glycerate-2-P: glycerate-2-phosphate, PEP: phosphoenolpyruvate, Gln: glutamine, Glu: glutamate, GABA: gamma-aminobutyric acid, Sar: Sarcosine (N-methylglycine), Gly: Glycine, Ser: Serine, O-Acetylser: O-Acetyl-l-serine, Cys: Cysteine, Homoser: Homoserine, Pi-homoser: Phosphohomoserine, Homocys: Homocysteine, Met: Methionine, Thr: Threonine, Ile: Isoleucine, Tyr: Tyrosine, Phe: Phenylalanine.

Automatic matches of the figure's words to Homo sapiens gene names (unchecked): TNFSF14, SLTM, NR4A3, PAEP, THRB, AKR1B10, NBL1, THRA, TYR, PHEX, TYRP1
